Complex: Beta-catenin-Cadherin-LAR complex
Species: Rattus norvegicus
Database: CORUM
Description: The authors suggest that one pool of cadherin-beta-catenin is associated with the GRIP-liprin-alpha complex independently of LAR-RPTP, and another pool of beta-catenin-cadherin is associated with LAR-RPTP independently of GRIP-liprin-alpha.
Functions: synapse assembly
Cell line: brain
Purification: anti bait coimmunoprecipitation
Reference: PMID 15750591

Subunits (3):
- Ptprf (protein tyrosine phosphatase, receptor type, F): Receptor-type tyrosine-protein phosphatase F
- Ctnnb1 (catenin beta 1): Catenin beta-1
- Cdh2 (cadherin 2): Cadherin-2
